Arginine and proline metabolism in Arabidopsis thaliana
Subsystem of Published model iRS1597, a genome-scale metabolic model of Arabidopsis thaliana. It holds 19 reactions and 17 genes.
The model file names no subsystems; reactions are grouped by the subsystem or pathway that their identifiers have in BiGG, VMH, KEGG or MetaCyc, so a group may be only a fragment of its pathway.

- CoA + H+ + N-Acetyl-L-glutamate -> Acetyl-CoA + L-Glutamate in the cytoplasm. Acetyl-CoA:L-glutamate N-acetyltransferase, encoded by AT2G37500.
- L-Glutamate + N-Acetyl-L-glutamate 5-semialdehyde <-> 2-Oxoglutarate + N-Acetylornithine in the cytoplasm. N2-Acetyl-L-ornithine:2-oxoglutarate aminotransferase, encoded by WIN1 [AT1G80600].
- 2 Oxygen + 2-Oxoglutarate + L-Proline -> CO2 + Succinate + trans-4-Hydroxy-L-proline in the cytoplasm. L-Proline,2-oxoglutarate:oxygen oxidoreductase (4-hydroxylating), encoded by AT3G28480.
- 2-Oxoglutarate + L-erythro-4-Hydroxyglutamate -> L-Glutamate + D-4-Hydroxy-2-oxoglutarate in the cytoplasm. L-erythro-4-Hydroxyglutamate:2-oxoglutarate aminotransferase, no gene assigned.
- H2O + NAD+ + L-Glutamate 5-semialdehyde <-> NADH + L-Glutamate + H+ in the cytoplasm. L-Glutamate 5-semialdehyde:NAD+ oxidoreductase, encoded by ALDH12A1 [AT5G62530].
- H2O + N-Acetylornithine -> Acetate + L-Ornithine in the cytoplasm. N2-Acetyl-L-ornithine amidohydrolase, encoded by (AT1G44180 or AT1G44820) or AT4G17830.
- L-Ornithine + Urea <-> H2O + L-Arginine in the cytoplasm. L-Arginine amidinohydrolase, encoded by ARGAH1 [AT4G08900].
- L-Arginine -> CO2 + Agmatine in the cytoplasm. L-arginine carboxy-lyase (agmatine-forming), encoded by ADC1 [AT2G16500] or ADC2 [AT4G34710].
- NADPH + 2 H+ + (S)-1-Pyrroline-5-carboxylate <-> NADP+ + L-Proline in the cytoplasm. L-Proline:NADP+ 5-oxidoreductase, encoded by P5CR [AT5G14800].
- Orthophosphate + H+ + L-Citrulline <-> L-Ornithine + Carbamoyl phosphate in the mitochondrion. Carbamoyl-phosphate:L-ornithine carbamoyltransferase, encoded by OTC [AT1G75330].
- Orthophosphate + H+ + L-Citrulline <-> L-Ornithine + Carbamoyl phosphate in the plastid. Carbamoyl-phosphate:L-ornithine carbamoyltransferase, encoded by OTC [AT1G75330].
- NADH + 2 H+ + L-1-Pyrroline-3-hydroxy-5-carboxylate -> NAD+ + trans-4-Hydroxy-L-proline in the cytoplasm. trans-4-Hydroxy-L-proline:NAD+ 5-oxidoreductase, encoded by P5CR [AT5G14800].
- NADPH + 2 H+ + L-1-Pyrroline-3-hydroxy-5-carboxylate -> NADP+ + trans-4-Hydroxy-L-proline in the cytoplasm. trans-4-Hydroxy-L-proline:NADP+ 5-oxidoreductase, encoded by P5CR [AT5G14800].
- NADPH + H+ + N-Acetyl-L-glutamate 5-phosphate <-> NADP+ + Orthophosphate + N-Acetyl-L-glutamate 5-semialdehyde in the cytoplasm. N-Acetyl-L-glutamate-5-semialdehyde:NADP+ 5-oxidoreductase, encoded by AT2G19940.
- NADP+ + Orthophosphate + L-Glutamate 5-semialdehyde <-> NADPH + H+ + L-Glutamyl 5-phosphate in the cytoplasm. L-Glutamate-5-semialdehyde:NADP+ 5-oxidoreductase (phosphorylationg), encoded by P5CS2 [AT3G55610].
- H2O + NAD+ + N4-Acetylaminobutanal -> NADH + H+ + 4-Acetamidobutanoate in the cytoplasm. N4-Acetylaminobutanal:NAD+ oxidoreductase, encoded by ALDH7B4 [AT1G54100].
- NH3 + H2O2 + 4-Aminobutyraldehyde <-> H2O + Oxygen + Putrescine in the cytoplasm. Putrescine:oxygen oxidoreductase (deaminating), no gene assigned.
- Pyruvate + Putrescine <-> L-Alanine + 4-Aminobutyraldehyde in the cytoplasm. putrescine:pyruvate aminotransferase, encoded by AT1G77670.
- H2O + NAD+ + 4-Aminobutyraldehyde <-> NADH + H+ + 4-Aminobutanoate in the cytoplasm. 4-aminobutanal:NAD+ 1-oxidoreductase;, encoded by ALDH2B7 [AT1G23800].